Tocainide Action Pathway (SMP0000330, PW000383)

Organism: Homo sapiens
Category: Metabolite Pathway / Drug Action

Summary:
This pathway illustrates the tocainide targets involved in antiarrhythmic therapy. Contractile activity of cardiac myocytes is elicited via action potentials mediated by a number of ion channel proteins. During rest, or diastole, cells maintain a negative membrane potential; i.e. the inside the cell is negatively charged relative to the cellsŠ—È extracellular environment. Membrane ion pumps, such as the sodium-potassium ATPase and sodium-calcium exchanger (NCX), maintain low intracellular sodium (5 mM) and calcium (100 nM) concentrations and high intracellular potassium (140 mM) concentrations. Conversely, extracellular concentrations of sodium (140 mM) and calcium (1.8 mM) are relatively high and extracellular potassium concentrations are low (5 mM). At rest, the cardiac cell membrane is impermeable to sodium and calcium ions, but is permeable to potassium ions via inward rectifier potassium channels (I-K1), which allow an outward flow of potassium ions down their concentration gradient. The positive outflow of potassium ions aids in maintaining the negative intracellular electric potential. When cells reach a critical threshold potential, voltage-gated sodium channels (I-Na) open and the rapid influx of positive sodium ions into the cell occurs as the ions travel down their electrochemical gradient. This is known as the rapid depolarization or upstroke phase of the cardiac action potential. Sodium channels then close and rapidly activated potassium channels such as the voltage-gated transient outward delayed rectifying potassium channel (I-Kto) and the voltage-gated ultra rapid delayed rectifying potassium channel (I-Kur) open. These events make up the early repolarization phase during which potassium ions flow out of the cell and sodium ions are continually pumped out. During the next phase, known as the plateau phase, calcium L-type channels (I-CaL) open and the resulting influx of calcium ions roughly balances the outward flow of potassium channels. During the final repolarization phase, the voltage-gated rapid (I-Kr) and slow (I-Ks) delayed rectifying potassium channels open increasing the outflow of potassium ions and repolarizing the cell. The extra sodium and calcium ions that entered the cell during the action potential are extruded via sodium-potassium ATPases and NCX and intra- and extracellular ion concentrations are restored. In specialized pacemaker cells, gradual depolarization to threshold occurs via funny channels (I-f). Tocainide, the alpha-methyl analogue of lidocaine, is a Class 1B antiarrhythmic drug. It has similar electrophysiological effects as lidocaine and may be used to treat ventricular arrhythmias. Unlike lidocaine, tocainide may be administered orally and has a long plasma half-life of 12 hours (plasma t1/2 of lidocaine = 15 Š—– 30 minutes). Like other Class 1B antiarrhythmic agents, tocainide preferentially blocks sodium channels in their inactivated state. Voltage-gated sodium channels (I-Na) are responsible for the rapid depolarization phase of cardiac myocyte action potentials. Inhibition of I-Na results in an increased threshold of excitability and decreased automaticity. The membrane stabilizing effects of tocainide also cause a slight decrease in action potential duration. Tocainide is administered as a racemic mixture. The R-isomer is four times more potent than the S-isomer and is cleared faster in anephric patients.

Proteins:
Sodium/potassium-transporting ATPase subunit alpha-3 (ATP1A3, P13637); Ryanodine receptor 2 (RYR2, Q92736); ATP-binding cassette sub-family C member 8 (ABCC8, Q09428); Sodium channel protein type 5 subunit alpha (SCN5A, Q14524); ATPase, (Na+)/K+ transporting, beta 4 polypeptide (B7ZKV8); Sodium/potassium-transporting ATPase subunit gamma (FXYD2, P54710); Beta-1-syntrophin (SNTB1, Q13884); Troponin; ATP-binding cassette sub-family C member 9 (ABCC9, O60706); Sodium/potassium-transporting ATPase subunit beta-3 (ATP1B3, P54709); Potassium voltage-gated channel subfamily A member 5 (KCNA5, P22460); Disks large homolog 1 (DLG1, Q12959); Sarcoplasmic/endoplasmic reticulum calcium ATPase 2 (ATP2A2, P16615); Sodium/calcium exchanger 1 (SLC8A1, P32418); Inward rectifier potassium channel 2 (KCNJ2, P63252); Muscarinic acetylcholine receptor M2 (CHRM2, P08172); cAMP-dependent protein kinase catalytic subunit alpha (PRKACA, P17612); Sodium/potassium-transporting ATPase subunit beta-1 (ATP1B1, P05026); Sodium/potassium-transporting ATPase subunit beta-2 (ATP1B2, P14415); Voltage-dependent L-type calcium channel subunit alpha-1C (CACNA1C, Q13936); Potassium voltage-gated channel subfamily H member 2 (KCNH2, Q12809); Beta-2-syntrophin (SNTB2, Q13425); Alpha-1-syntrophin (SNTA1, Q13424); Potassium voltage-gated channel subfamily KQT member 1 (KCNQ1, P51787); Sodium/potassium-transporting ATPase subunit alpha-4 (ATP1A4, Q13733); Cardiac phospholamban (PLN, P26678); Potassium/sodium hyperpolarization-activated cyclic nucleotide-gated channel 4 (HCN4, Q9Y3Q4); Sodium/potassium-transporting ATPase subunit alpha-1 (ATP1A1, P05023); Voltage-dependent calcium channel subunit alpha-2/delta-2 (CACNA2D2, Q9NY47); Voltage-dependent T-type calcium channel subunit alpha-1G (CACNA1G, O43497); ATP-sensitive inward rectifier potassium channel 11 (KCNJ11, Q14654); Voltage-dependent T-type calcium channel subunit alpha-1H (CACNA1H, O95180); Voltage-dependent L-type calcium channel subunit beta-1 (CACNB1, Q02641); Beta-1 adrenergic receptor (ADRB1, P08588); cAMP-dependent protein kinase type I-alpha regulatory subunit (PRKAR1A, P10644); Potassium voltage-gated channel subfamily E member 1 (KCNE1, P15382); Kv channel-interacting protein 2 (KCNIP2, Q9NS61); Potassium voltage-gated channel subfamily E member 2 (KCNE2, Q9Y6J6); G protein-activated inward rectifier potassium channel 1 (KCNJ3, P48549); G protein-activated inward rectifier potassium channel 4 (KCNJ5, P48544); Inward rectifier potassium channel 4 (KCNJ4, P48050); Potassium voltage-gated channel subfamily D member 3 (KCND3, Q9UK17); Potassium channel subfamily K member 1 (KCNK1, O00180); Sodium/potassium-transporting ATPase subunit alpha-2 (ATP1A2, P50993); ATP-sensitive inward rectifier potassium channel 8 (KCNJ8, Q15842); Putative Dol-P-Glc:Glc(2)Man(9)GlcNAc(2)-PP-Dol alpha-1,2-glucosyltransferase (ALG10B, Q5I7T1); Tropomyosin beta chain (TPM2, P07951); Tropomyosin alpha-1 chain (TPM1, P09493)

Metabolites:
Adenosine diphosphate; Adenosine triphosphate; Calcium; Phosphate; Potassium; Sodium; Tocainide; Water

Steps:
1. Transport: 3 Sodium [Extracellular Space] + Calcium [Cytosol] => Calcium [Extracellular Space] + 3 Sodium [Cytosol]; transporter: Sodium/calcium exchanger 1 (SLC8A1)
2. Transport: Potassium [Cytosol] => Potassium [Extracellular Space]; transporter: Potassium channel subfamily K member 1 (KCNK1), ATP-sensitive inward rectifier potassium channel (IKATP) (KCNJ8, ABCC8, KCNJ11, ABCC9), Voltage-gated rapid delayed rectifying potassium channel (IKr) (KCNE2, KCNH2, ALG10B), Inward rectifier potassium channel (IK1) (KCNJ2, KCNJ4), Voltage-gated slow delayed rectifying potassium channel (IK5) (KCNQ1, KCNE1), Voltage-gated ultra rapid delayed rectifying potassium channel (DLG1, KCNA5), Voltage-gated rapidly activating transient outward delayed rectifying potassium channel (IKto) (KCNIP2, KCND3), Acetylcholine-activated potassium channel (IKACh) (KCNJ5, KCNJ3)
3. Transport: Sodium [Extracellular Space] + Potassium [Cytosol] => Sodium [Cytosol] + Potassium [Extracellular Space]; transporter: Potassium/sodium hyperpolarization-activated cyclic nucleotide-gated channel 4 (HCN4)
4. Transport: 3 Sodium [Cytosol] + 2 Potassium [Extracellular Space] => 3 Sodium [Extracellular Space] + 2 Potassium [Cytosol]; transporter: Sodium/potassium ATPase (ATP1B2, ATP1A1, ATP1B1, FXYD2, ATP1A4, ATP1A2, ATP1B3, ATP1A3)
5. Transport: Sodium [Extracellular Space] => Sodium [Cytosol]; transporter: Voltage-gated sodium channel (INa) (SCN5A, SNTB1, SNTB2, SNTA1)
6. Transport: Calcium [Extracellular Space] => Calcium [Cytosol]; transporter: Voltage-gated T-type calcium channel (ICaT) (CACNA1G, CACNA1H), Voltage-depenent L-type calcium channel (CACNA2D2, CACNB1, CACNA1C)
7. Transport: Calcium [Cytosol] => Calcium [sarcoplasmic reticulum]; transporter: Ryanodine receptor 2 (RYR2)
8. Adenosine triphosphate [Cardiomyocyte, Cytosol] + Water [Cardiomyocyte, Cytosol] + Calcium [Cardiomyocyte, Cytosol] => Adenosine diphosphate [Cardiomyocyte, Cytosol] + Phosphate [Cardiomyocyte, Cytosol] + Calcium [Cardiomyocyte, sarcoplasmic reticulum]; catalysed by Sarcoplasmic/endoplasmic reticulum calcium ATPase 2 (ATP2A2) in sarcoplasmic reticulum; EC 3.6.3.8
9. Troponin + Calcium => Calcium_Troponin; in Cytoplasm

Regulation:
Activation (+): cAMP-dependent protein kinase catalytic subunit alpha (PRKACA) [Cytosol]; cAMP-dependent protein kinase type I-alpha regulatory subunit (PRKAR1A) [Cytosol]; G-protein signalling cascade; Beta-1 adrenergic receptor (ADRB1) [Cell Membrane]
Activation (+): cAMP-dependent protein kinase catalytic subunit alpha (PRKACA) [Cytosol]; cAMP-dependent protein kinase catalytic subunit alpha activates Voltage-depenent L-type calcium channel; Voltage-depenent L-type calcium channel (CACNA2D2, CACNA1C, CACNB1) [Cell Membrane]
Activation (+): cAMP-dependent protein kinase catalytic subunit alpha (PRKACA) [Cytosol]; cAMP-dependent protein kinase catalytic subunit alpha activates Ryanodine receptor 2; Ryanodine receptor 2 (RYR2) [sarcoplasmic reticulum]
Activation (+): Calcium [Cytosol]; Calcium activates Ryanodine receptor 2; Ryanodine receptor 2 (RYR2) [sarcoplasmic reticulum]
Activation (+): G-protein signalling cascade; Muscarinic acetylcholine receptor M2 (CHRM2) [Cell Membrane]; Acetylcholine-activated potassium channel (IKACh) (KCNJ5, KCNJ3)
Inhibition (-): Cardiac phospholamban inhibits Sarcoplasmic/endoplasmic reticulum calcium ATPase 2; Sarcoplasmic/endoplasmic reticulum calcium ATPase 2 (ATP2A2); Cardiac phospholamban (PLN) [sarcoplasmic reticulum]
[Calcium:Troponin] activates (+) Tropomyosin (TPM1, TPM2)
Inhibition (-): Tocainide inhibition of Voltage-gated sodium channel (INa); Tocainide [Extracellular Space]; Voltage-gated sodium channel (INa) (SNTA1, SNTB2, SCN5A, SNTB1) [Cell Membrane]

Linked pathways:
Muscle Contraction via Tropomyosin; Tocainide inhibition of Voltage-gated sodium channel (INa); G-protein signalling cascade; Cardiac phospholamban inhibits Sarcoplasmic/endoplasmic reticulum calcium ATPase 2; cAMP-dependent protein kinase catalytic subunit alpha activates Voltage-depenent L-type calcium channel; cAMP-dependent protein kinase catalytic subunit alpha activates Ryanodine receptor 2; Calcium activates Ryanodine receptor 2

References:
PMID 17139288, PMID 12358675, PMID 12454206, PMID 19376164, PMID 8576247, PMID 11043403, PMID 15489334, PMID 8183929